L-threonine degradation IV

Organism: Escherichia coli K-12 MG1655
Source: EcoCyc 27.1

Identifier: PWY-5436
Pathway class: Threonine Degradation
Part of: superpathway of L-threonine metabolism
Evidence: experimental
References: PMID 5353532, 9692922

Summary:
General Background

Microorganisms and mammals share two of the major, initial routes for threonine degradation. In the first route threonine is catabolized by catabolic threonine dehydratase (EC 4.3.1.19) to ammonia and 2-oxobutanoate. A biosynthetic version of this enzyme also occurs (see threonine deaminase) [PMID 13405870]. In the second route threonine is catabolized by threonine dehydrogenase (EC 1.1.1.103) to form 2-amino-3-oxobutanoate, which is mainly cleaved by 2-amino-3-ketobutyrate CoA ligase, forming glycine and acetyl-CoA. The 2-amino-3-oxobutanoate can also be spontaneously converted to aminoacetone, which may be further metabolized to methylglyoxal (see L-threonine degradation III (to methylglyoxal)). A third route has been demonstrated in several bacteria and fungi. This route is based on the enzyme low-specificity L-threonine aldolase (EC 4.1.2.5), which cleaves threonine directly into glycine and acetaldehyde.

Escherichia. coli has been shown to assimilate nitrogen from some (but not all) amino acids, as well as agmatine, γ-aminobutyrate and the polyamines putrescine and spermidine. These nitrogen sources are used to generate glutamate and glutamine, the major intracellular nitrogen donors. Some nitrogen sources, such as aspartate, can generate glutamate by transamination (see aspartate aminotransferase). Others, such as proline and arginine, produce glutamate as end products (glutamate generating amino acids) (see proline degradation and L-arginine degradation II (AST pathway)). Other nitrogen sources, such as serine, require ammonia production for glutamate synthesis (ammonia generating amino acids) (see L-serine degradation). Ammonia generation is required for glutamine synthesis (see L-glutamine biosynthesis I).

In E. coli a low intracellular level of ammonia results in low intracellular glutamine and induction of the nitrogen-regulated (Ntr) response that involves response regulators DNA-binding transcriptional dual regulator NtrC and protein histidine kinase NtrB. The Ntr response functions in ammonia assimilation, nitrogen scavenging and metabolic coordination.

E. coli has three systems that can transport threonine: SstT DAACS transporter [PMID 12097162], branched chain amino acid / phenylalanine ABC transporter [PMID 4583203], and threonine/serine:H+ symporter TdcC [PMID 2115866]. Although E. coli can use threonine, glycine, or serine as a nitrogen source, efficient serine or threonine utilization requires amino acid supplementation. Leucine supplementation is required for the use of threonine as a nitrogen source in pathways utilizing threonine dehydrogenase (TDH) which is induced by leucine [PMID 334738] (see L-threonine degradation II and L-threonine degradation III (to methylglyoxal)). TDH is is a major route for threonine degradation in E. coli. A minor pathway is shown in L-threonine degradation IV and an anaerobic pathway is shown in L-threonine degradation I.

Reviews: Reitzer, L. (2005) "Catabolism of Amino Acids and Related Compounds" EcoSal 3.4.7 and [PMID 12730324]

About This Pathway

Many organisms, both prokaryotic and eukaryotic, possess an L-threonine aldolase that can catalyze the interconversion of threonine and glycine [PMID 5353532, 5438301, 9151955, 9228760, 9346293, 9464392, 9692922, 17172352]. Two types of the enzyme have been described, a low-specificity L-threonine aldolase which accepts both L-threonine and L-allo-threonine [PMID 9151955] (see Escherichia coli low-specificity L-threonine aldolase), and an L-allo-threonine aldolase characterized in Aeromonas jandaei [PMID 9228760] (see L-allo-threonine aldolase).

Despite the wide distribution of L-threonine aldolase, its physiological significance is uncertain. It is important for the synthesis of cellular glycine in yeast [PMID 9163906], but not in wild-type E. coli [PMID 9692922]. In E. coli, if the major glycine biosynthetic pathway is disrupted by a glyA mutation, low-specificity L-threonine aldolase may provide an alternative glycine biosynthetic pathway [PMID 9692922] (see glycine biosynthesis I). Although purified GlyA was also shown to cleave threonine, it did so at a very slow rate [PMID 3891721] (see serine hydroxymethyltransferase). Overall, the low-specificity L-threonine aldolase pathway is considered to be a minor pathway of threonine degradation in E. coli.

Review: Reitzer, L. (2005) "Catabolism of Amino Acids and Related Compounds" EcoSal 3.4.7

Reaction steps:
1. L-threonine <=> acetaldehyde + glycine (EC 4.1.2.48, 4.1.2.5; THREONINE-ALDOLASE-RXN)
   enzyme: threonine aldolase, encoded by ltaE (b0870); cofactors: pyridoxal 5'-phosphate; Km L-threonine 4000 µM; evidence: experimental, PMID 9692922, 11737206, 21119630
2. NAD+ + coenzyme A + acetaldehyde <=> H+ + NADH + acetyl-CoA (EC 1.2.1.10; ACETALD-DEHYDROG-RXN)
   enzyme: acetaldehyde dehydrogenase (acetylating), encoded by mhpF (b0351); inhibited by acetaldehyde (competitive); Km acetaldehyde 38000 µM, coenzyme A 90 µM, NAD+ 250 µM; kcat acetaldehyde 15.7 /s; evidence: computational, experimental, PMID 9098055, 23237860, 19915031, 24269999, 26384570
   enzyme: acetaldehyde dehydrogenase, encoded by adhE (b1241); activated by a thiol, 3-pyridinecarboxaldehyde adenine dinucleotide, NAD+; inhibited by AMP, ADP-D-ribose, AMP (competitive), guaiacol, benzaldehyde (competitive); Km acetaldehyde 5400 µM; evidence: experimental, PMID 6752127, 10612730, 10922373, 7033467, 17280641. Note: The data from [PMID 4301680] and [PMID 7034777] are for E. coli B using partially purified AdhE, and purified AdhE, respectively. Non-substrates included chloral, formaldehyde, benzaldehyde, and D,L-glyceraldehyde. The substrate butanal was 30-40% as active as acetaldehyde, and propanal was 60% as active [PMID 4301680].
   enzyme: acetaldehyde dehydrogenase, encoded by eutE (b2455); evidence: experimental, PMID 24269999, 26384570

Genes (4): ltaE, mhpF, adhE, eutE
